Compound: 6-Acetyl-D-glucose
KEGG compound C02655

Properties
* Formula: C8H14O7
* Exact mass: 222.0740
* Mol weight: 222.19

Reactions
* 6-Acetyl-D-glucose + H2O <=> D-Glucose + Acetate (R00327, EC 3.1.1.33)

Cross-references
* PubChem: 5628
* ChEBI: 17901 62111
* NIKKAJI: J81.358C
